Relations of Homo sapiens PDIA6 in PhosphoSitePlus, through Pathway Commons

PDIA6 has its phosphorylation controlled by CSNK2A1 [PMID 9058200, 15302935, 16964243, 17081983, 18212344, 18318008 and 35 more].